Pathway figure: General illustration
Paper: The Relation of the Brain-Derived Neurotrophic Factor with MicroRNAs in Neurodegenerative Diseases and Ischemic Stroke. Ceren Eyileten, et al. Mol Neurobiol. 2021;58(1):329-347. PMC7695657, Fig. 2

Caption: General illustration. Binding of BDNF to TrkB receptors initiates the signaling of several different pathways. The MAPK pathway induces cell growth and CREB and BDNF gene expression within the nerve nuclei. Additionally, BDNF expression induces BDNF protein synthesis in ribosomes. It is here that several miRNAs (miR-206, miR-30a-5p, miR-182, miR-134) can inhibit BDNF mRNA expression. This is the primary reason why studies have focused on using miRNA inhibitors to repair the neurodegenerative effect. Additionally, miR-132 can activate CREB and increase BDNF expression. Thus, this protein may improve synaptic plasticity and neurogenesis. Abbreviation: MAPK, mitogen-activated protein kinase; BDNF, brain-derived neurotrophic factor; CREB, cAMP response element-binding protein; miR, microRNA; TrkB, tyrosine kinase receptor B; PI3K, phosphoinositide 3-kinase; AKT, protein kinase B; ERK, extracellular signal-regulated kinase; Mek, MAP kinase
